Rxfp4: innate immunity interactions
Curated in InnateDB. Organism: Mus musculus.

Rxfp4 interacts with Irf8 (physical association; Rxfp4 dna). chromatin immunoprecipitation array, macrophage, ascites, PMID 21731497